Organism: Homo sapiens

Regulation collected from pathway and interaction resources:
FOXP3 (Forkhead box protein P3) regulates transcription of [this gene product] [HTRIdb; PMID 20554955]

Intercellular roles and location: transmembrane

Target: TMEM60
Identifier: Q9H2L4
Protein name: Transmembrane protein 60